Organism: Ruegeria sp. (strain TM1040) (Silicibacter sp.)

Sub-pathway: L-valine from pyruvate
Step 2 of 4: Ketol-acid reductoisomerase (NADP(+)), gene ilvC (TM1040_2303), UniProt Q1GE81, EC 1.1.1.86
  (2R)-2,3-dihydroxy-3-methylbutanoate + NADP(+) = (2S)-2-acetolactate + NADPH + H(+) [RHEA:22068]
  (2R,3R)-2,3-dihydroxy-3-methylpentanoate + NADP(+) = (S)-2-ethyl-2-hydroxy-3-oxobutanoate + NADPH + H(+) [RHEA:13493]
  Cofactors: Mg(2+)
  Evidence for the pathway: by sequence model
Step 3 of 4: Dihydroxy-acid dehydratase, gene ilvD (TM1040_2486), UniProt Q1GDP8, EC 4.2.1.9
  (2R)-2,3-dihydroxy-3-methylbutanoate => 3-methyl-2-oxobutanoate + H2O [RHEA:24809]
  (2R,3R)-2,3-dihydroxy-3-methylpentanoate => (S)-3-methyl-2-oxopentanoate + H2O [RHEA:27694]
  Cofactors: [2Fe-2S] cluster, Mg(2+)
  Function: Functions in the biosynthesis of branched-chain amino acids. Catalyzes the dehydration of (2R,3R)-2,3-dihydroxy-3-methylpentanoate (2,3-dihydroxy-3-methylvalerate) into 2-oxo-3-methylpentanoate (2-oxo-3-methylvalerate) and of (2R)-2,3-dihydroxy-3-methylbutanoate (2,3-dihydroxyisovalerate) into 2-oxo-3-methylbutanoate (2-oxoisovalerate), the penultimate precursor to L-isoleucine and L-valine, respectively.
  Evidence for the pathway: by sequence model

Pathway: L-valine biosynthesis (amino-acid biosynthesis) in Ruegeria sp. (strain TM1040) (Silicibacter sp.).
